qua-1
Organism: Caenorhabditis elegans
Protein name: Protein qua-1

Receptors in cell-cell communication lists:
ptc-3 (Protein patched homolog 3): listed by Armingol 2022; Hedgehog signaling; secreted; IHH to PTCH2; literature supported